s (PW002396)

Organism: Homo sapiens
Category: Disease

Proteins:
RAC-alpha serine/threonine-protein kinase (AKT1, P31749)

Compounds and other labels in the diagram:
tRNA(Ala)